Protein: GRHL1 (grainyhead like transcription factor 1)
Species: Homo sapiens
Database: PhosphoSitePlus regulatory sites
Protein type: Transcription factor
UniProt: Q9NZI5

Modified sites with a known effect (1):
- S76 phosphorylation: KVPRERRsSTAKPEV | function: intracellular localization | process: cell cycle regulation; carcinogenesis, induced; cell growth, induced; transcription, induced | PMID 33931584
